Inhibitory mechanism of APG-1252 and gemcitabine against nasopharyngeal carcinoma
Gemcitabine and APG-1252, a novel small molecule inhibitor of BCL-2/BCL-XL, display a synergistic antitumor effect in nasopharyngeal carcinoma through the JAK-2/STAT3/MCL-1 signaling pathway. Fan Luo, et al. Cell Death Dis. 2021 Aug;12(8):772. PMC8342713, F7

APG-1252 plus gemcitabine synergistically suppressed NPC by activating caspase-dependent pathways, blocking the phosphor (p)JAK2/STAT3/MCL-1 signaling pathway, and inhibiting EMT process.

Candidate Homo sapiens genes, from OCR of the figure and alias matching: CDH1, JAK2, STAT3
Candidate Mus musculus genes, from OCR of the figure and alias matching: Cdh1, Jak2, Stat3
